a holo-[L-lysyl-carrier protein] (cpd49013) in ModelSEED biochemistry

formula C14H26N3O8PR2S, charge 0; SMILES *[NH2+][C@@H](COP(=O)([O-])OCC(C)(C)[C@@H](O)C(=O)NCCC(=O)NCCS)C(*)=O

MetaCyc holo-L-Lysyl-Carrier-Proteins

Formed in:
- 2 NADPH + an L-lysyl-[L-lysyl-carrier protein] + 2 a (3R)-3-isocyanobutanoyl-[acp] <=> 2 NADP + 2 ACP + (3R)-N-[(2S)-1-hydroxy-6-[(3R)-3-isocyanobutanamido]hexan-2-yl]-3-isocyanobutanamide + a holo-[L-lysyl-carrier protein] (rxn58045)
- 2 NADPH + an L-lysyl-[L-lysyl-carrier protein] + 2 a (3R)-3-isocyanyl-fatty acyl-[acp] <=> 2 NADP + 2 ACP + an isonitrile lipopeptide + a holo-[L-lysyl-carrier protein] (rxn58150)
Consumed in:
- (L-lysyl)adenylate + a holo-[L-lysyl-carrier protein] <=> AMP + H+ + an L-lysyl-[L-lysyl-carrier protein] (rxn58274)
- ATP + L-Lysine + a holo-[L-lysyl-carrier protein] <=> PPi + AMP + an L-lysyl-[L-lysyl-carrier protein] (rxn58309)